Organism: Mus musculus

Components:
Axin2 (Axin-2, UniProt O88566), 1 copy
Apc (Adenomatous polyposis coli protein, UniProt Q61315)
Csnk1a1 (Casein kinase I isoform alpha, UniProt Q8BK63)
Gsk3b (Glycogen synthase kinase-3 beta, UniProt Q9WV60), 1 copy

EC: 2.7.11.1, 2.7.11.26
Rhea reactions: RHEA:17989, RHEA:46608
Evidence: biological system reconstruction evidence based on inference from background scientific knowledge used in manual assertion (ECO:0005547)
References: PMID 23169527, PMID 25200911

Complex: Beta-catenin destruction core complex, Apc-Axin2-Gsk3b variant
Complex Portal accession: CPX-449

Phosphorylates cytoplasmic beta-catenin (Ctnnb1, Q02248) in the absence of WNT-signalling, thus positively controlling its continuous proteasome-mediated degradation. Csnk1a1 phosphorylates Ctnnb1 on Ser-45 and primes successive phosphorylation of Thr-41, Ser-37, and Ser-33 by GSK3. Phosphorylation of Ctnnb1 promotes its subsequent ubiquitination which targets the protein for degradation by the proteasome. Without Wnt, Axin is also phosphorylated by GSK3, and thereby kept in an active, open conformation for beta-catenin binding and degradation. Upon Wnt stimulation, the ternary Wnt-Fz-Lrp6 complex is formed and recruits the scaffold protein Dvl and the beta-catenin destruction complex. As a result, GSK3 is inhibited, Ctnnb1 is not ubiquitinated and accumulates in the nucleus, where it acts as a coactivator for transcription factors of the Tcf/Lef family, leading to activation of Wnt responsive genes.

Properties: Axin serves as scaffold of this complex and binds directly to all complex components.

Gene Ontology: beta-catenin binding (GO:0008013); beta-catenin destruction complex (GO:0030877); protein serine/threonine kinase activity (GO:0004674); proteasome-mediated ubiquitin-dependent protein catabolic process (GO:0043161)